2-Imino-3-(7-chloroindol-3-yl)propanoate (cpd20936) in ModelSEED biochemistry

formula C11H9ClN2O2, charge 0, mass 236.0; SMILES [NH2+]=C(Cc1c[nH]c2c(Cl)cccc12)C(=O)[O-]; InChIKey RZLZHCIMBPNTHP-UHFFFAOYSA-N

Synonyms: 2-imino-3-(7-chloro-indol-3-yl)propanoate; 3-(7-chloro-1H-indol-3-yl)-2-iminiopropanoate; 3-(7-chloroindol-3-yl)-2-iminopropanoate; 7-Chlorodehydrotryptophan

KEGG C19688; MetaCyc CPD-11753; ChEBI 59194

Formed in:
- O2 + 7-Chloro-L-tryptophan => H2O2 + 2-Imino-3-(7-chloroindol-3-yl)propanoate (rxn16404, EC 1.4.3.23)
Consumed in:
- O2 + 4 2-Imino-3-(7-chloroindol-3-yl)propanoate => 2 H2O + 2 NH3 + 2 H+ + 2 3,4-Bis(7-chloroindol-3-yl)pyrrole-2,5-dicarboxylate (rxn16410, EC 1.21.3.9, 4.3.1.26)
- 2 2-Imino-3-(7-chloroindol-3-yl)propanoate <=> NH3 + 3 H+ + 3,4-Bis(7-chloroindol-3-yl)pyrrole-2,5-dicarboxylate (rxn21154, EC 4.3.1.26)
- H2O2 + 2 2-Imino-3-(7-chloroindol-3-yl)propanoate => 2 H2O + 3,4-bis(7-chloro-1H-indol-3-yl)-2,5-diiminohexanedioate (rxn46667, EC 1.21.98.2)
- H2O2 + 2 2-Imino-3-(7-chloroindol-3-yl)propanoate => 2 H2O + NH3 + H+ + 3,4-Bis(7-chloroindol-3-yl)pyrrole-2,5-dicarboxylate (rxn49789)